A compound

Properties
* Formula: C5H11N2O7P
* Exact mass: 242.0304
* Mol weight: 242.1238

This compound is 3-(Phosphoacetylamido)-L-alanine.
KEGG compound C04111

Cross-references
* PubChem: 6801
* ChEBI: 1439
* NIKKAJI: J2.746.333I
